Candidate Homo sapiens genes, from OCR of the figure and alias matching: NOD1, NOD2, BID, ATG16L1, ATG12, ATG5, XIAP, TRAF2, TRAF5, TRAF6, TAB2, TAB3, TAB1, UNK
Candidate Mus musculus genes, from OCR of the figure and alias matching: Nod1, Nod2, Bid, Atg16l1, Atg12, Atg5, Xiap, Traf2, Traf5, Traf6, Tab2, Tab3, Tab1, Unk

Caption: Model of NOD1 and NOD2 signaling cascades. NOD1 and NOD2 recognize bacterial PGNs, iE-DAP, and MDP, respectively. Following ligand sensing the NODs recruit their common adaptor RIP2 by CARD–CARD interactions and induce RIP2 to undergo phosphorylation. The members of the TRAF family (TRAF2, TRAF5, and TRAF6), the IAP family (XIAP, cIAP1, and cIAP2), and the BCL2 family (BID) bind to RIP2 and facilitate its ubiquitination allowing the recruitment of TAK1 and ubiquitinated NEMO to the Nodosome. On one hand, NEMO instigates activation of the canonical NF-κB pathway by phosphorylating IKKα and IKKβ, by inducing IκBα phosphorylation and proteasomal degradation, and by freeing p50 and p65 NF-κB subunits. On the other hand, TAK1 recruits TAB1 and TAB2/3 inducing both (p38, ERK, and JNK) MAPK and NF-κB activation. Stimulation of both arms culminates in the induction of anti-microbial peptides (AMPs), cytokines, and chemokines. The formation of the Nodosome promotes autophagy and conversely, a fully functional autophagy machinery helps in signal transduction through the Nodosome. ATG16L1 along with ATG5 and ATG12 is required for autophagosome formation, however, independently of its autophagy functions, ATG16L1 negatively regulates NOD/RIP2 signaling.
Paper: NOD-Like Receptors: Master Regulators of Inflammation and Cancer. Mansi Saxena, et al. Front Immunol. 2014;5:327. PMC4095565, F2
Pathway figure: NOD1 and NOD2 signaling cascades
